ModelSEED model template for human. Each reaction is followed by the functional roles that bring it into a model.

H2O + trdox + Peptide-L-methionine <=> trdrd + Peptide-L-methionine (R)-S-oxide (rxn07438; conditional)
  requires: Peptide methionine sulfoxide reductase MsrB (EC 1.8.4.12)

The pathway above is Protein Metabolism.